Glycine, serine and threonine metabolism (ec00260)

Organism: Escherichia coli K-12 MG1655
Source: ECMDB

Proteins:
2-amino-3-ketobutyrate coenzyme A ligase (kbl, b3617, P0AB77); Alcohol dehydrogenase, propanol-preferring (adhP, b1478, P39451); Aldehyde-alcohol dehydrogenase (adhE, b1241, P0A9Q7); Aminomethyltransferase (gcvT, b2905, P27248); Aspartate-semialdehyde dehydrogenase (asd, b3433, P0A9Q9); Betaine aldehyde dehydrogenase (betB, b0312, P17445); Bifunctional aspartokinase/homoserine dehydrogenase 1 (thrA, b0002, P00561); Bifunctional aspartokinase/homoserine dehydrogenase 2 (metL, b3940, P00562); CDP-diacylglycerol--serine O-phosphatidyltransferase (pssA, b2585, P23830); Choline dehydrogenase (betA, b0311, P17444); D-3-phosphoglycerate dehydrogenase (serA, b2913, P0A9T0); D-serine dehydratase (dsdA, b2366, P00926); Dihydrolipoyl dehydrogenase (lpdA, b0116, P0A9P0); Glycerate kinase 1 (glxK, b0514, P77364); Glycerate kinase 2 (garK, b3124, P23524); Glycine cleavage system H protein (gcvH, b2904, P0A6T9); Glycine dehydrogenase [decarboxylating] (gcvP, b2903, P33195); Glyoxylate/hydroxypyruvate reductase A (ghrA, b1033, P75913); Homoserine kinase (thrB, b0003, P00547); L-serine dehydratase 1 (sdaA, b1814, P16095); L-serine dehydratase 2 (sdaB, b2797, P30744); L-serine dehydratase tdcG (tdcG, b4471, P42630); L-threonine 3-dehydrogenase (tdh, b3616, P07913); Low specificity L-threonine aldolase (ltaE, b0870, P75823); Lysine-sensitive aspartokinase 3 (lysC, b4024, P08660); NADP-dependent L-serine/L-allo-threonine dehydrogenase ydfG (ydfG, b1539, P39831); Phosphoserine aminotransferase (serC, b0907, P23721); Phosphoserine phosphatase (serB, b4388, P0AGB0); Primary amine oxidase (tynA, b1386, P46883); Serine hydroxymethyltransferase (glyA, b2551, P0A825); Threonine dehydratase biosynthetic (ilvA, b3772, P04968); Threonine dehydratase catabolic (tdcB, b3117, P0AGF6); Threonine synthase (thrC, b0004, P00934); Tryptophan synthase alpha chain (trpA, b1260, P0A877); Tryptophan synthase beta chain (trpB, b1261, P0A879); predicted Fe-containing alcohol dehydrogenase, Pfam00465 family (yiaY, b3589, P37686)

Metabolites:
2-Aminoacrylic acid; 2-Aminobut-2-enoate; 2-Iminobutanoate; 2-Iminopropanoate; 2-Ketobutyric acid; 2-Oxo-3-hydroxy-4-phosphobutanoic acid; 2-Phospho-D-glyceric acid; 3-Phospho-D-glycerate; 5,10-Methylene-THF; 5-Aminolevulinic acid; ADP; Acetaldehyde; Acetyl-CoA; Adenosine triphosphate; Aldehyde; Aminoacetone; Ammonia; Betaine; Betaine aldehyde; Carbon dioxide; Choline; Coenzyme A; Cytidine monophosphate; D-2-Hydroxyglutaric acid; D-Glyceraldehyde 3-phosphate; D-Serine; Glyceric acid; Glycine; Glycolate; Glyoxylic acid; Hydrogen ion; Hydrogen peroxide; Hydroxypyruvic acid; Indole; Indoleglycerol phosphate; Ketone; L-2-Amino-3-oxobutanoic acid; L-Allothreonine; L-Aspartate-semialdehyde; L-Aspartic acid; L-Aspartyl-4-phosphate; L-Cystathionine; L-Cysteine; L-Glutamate; L-Homoserine; L-Serine; L-Threonine; L-Tryptophan; NAD; NADH; NADP; NADPH; O-Phospho-4-hydroxy-L-threonine; O-Phospho-D-serine; O-Phosphohomoserine; Oxygen; PS(16:0/16:0); Phosphate; Phosphohydroxypyruvic acid; Phosphoserine; Pyruvaldehyde; Pyruvic acid; Sarcosine; Secondary alcohol; Tetrahydrofolic acid; Water; alpha-Ketoglutarate

Reactions of these enzymes among the pathway's metabolites:
1. L-Aspartate-semialdehyde + Hydrogen ion + NADPH => NADP + L-Homoserine; enzyme: Bifunctional aspartokinase/homoserine dehydrogenase 1 (thrA), Bifunctional aspartokinase/homoserine dehydrogenase 2 (metL)
2. L-Homoserine + Adenosine triphosphate => Adenosine diphosphate + Hydrogen ion + O-Phosphohomoserine + ADP; enzyme: Homoserine kinase (thrB)
3. O-Phosphohomoserine + Water => Phosphate + L-Threonine; enzyme: Threonine synthase (thrC)
4. L-Threonine => 2-Ketobutyric acid + Ammonia (R00996; PMID 22102590); enzyme: Threonine dehydratase biosynthetic (ilvA), Threonine dehydratase catabolic (tdcB)
5. D-Serine => Pyruvic acid + Ammonia (PMID 22102590); enzyme: D-serine dehydratase (dsdA)
6. L-Serine <=> Pyruvic acid + Ammonia (R00220; PMID 22102590); enzyme: L-serine dehydratase 1 (sdaA), L-serine dehydratase 2 (sdaB), L-serine dehydratase tdcG (tdcG), Threonine dehydratase biosynthetic (ilvA), Threonine dehydratase catabolic (tdcB)
7. L-Aspartic acid + Adenosine triphosphate => Adenosine diphosphate + L-Aspartyl-4-phosphate + ADP; enzyme: Lysine-sensitive aspartokinase 3 (lysC)
8. Tetrahydrofolic acid + L-Serine <=> 5,10-Methylene-THF + Glycine + Water; enzyme: Serine hydroxymethyltransferase (glyA)
9. Indole + L-Serine => Water + L-Tryptophan (R00674; PMID 21988831); enzyme: Tryptophan synthase alpha chain (trpA), Tryptophan synthase beta chain (trpB)